Pathway figure: Visualizing protein interaction networks in HPRD
Paper: Human protein reference database as a discovery resource for proteomics. Suraj Peri, et al. Nucleic Acids Res. 2004 Jan 1;32(Database issue):D497-D501. PMC308804, F4
Possible Homo sapiens genes, matched automatically to the figure's text: CRKL, LCK, CEBPB, SRC, NEB, SYK, CAPS, GRB2, OPRK1, SOS1, CRK, DRD3, KDR, MAPK14

Caption: Visualizing protein interaction networks in HPRD. The interleukin-2 receptor pathway is shown with red boxes indicating the major signaling molecules in the pathway and yellow circles representing the interaction partners. The pathways are displayed as jpeg images by default with the option of viewing them as SVG images by clicking on the ‘view SVG format’ button at the bottom. With an appropriate SVG viewer plug-in, a user is able to visualize the network with additional functionalities such as zoom operations, a search function within the pathway, a hand tool for maneuvering the figure and links to individual molecule pages by clicking on the name of any protein.
